Text mining of the figure suggests these Homo sapiens genes: RCN1, AR, ALK

Caption: Recently, Anderson and co-workers described cycloisomerization of O-allyl oximes into pyrroles catalyzed by the Ir(I)/Ag(I)-combined system. This reaction represents a transition metal catalyzed version of the Trofimov reaction, where o-vinyl oximes are cyclized under strongly basic conditions.O-allyl oximes are more stable precursors then the corresponding O-vinyl oximes and, therefore, are more convenient starting materials. Thus, cycloisomerization of α-cyano substituted O-allyl oximes 3-156 gives 2,3,4-trisubstituted pyrroles 3-157 in good yields. The reaction proceeds via a successive isomerization of α-cyano O-allyl oxime 3-156 into O-vinyl oxime 3-158, followed by a facile tautomerization and formation of intermediate 3-159. A subsequent [3,3] sigmatropic rearrangement leads to the 1,4-imino aldehyde 3-160, which undergoes cyclocondensation into 2,3,4-trisubstituted pyrrole 3-157. On the other hand, in the case of O-allyl oximes, containing other α-substituents (H, Alk, Ar), the reaction starts with the formation of O-vinyl oxime 3-158a, which is not prone to [3,3] rearrangement due to the high enolization barrier. A [1,3] rearrangement of O-vinyl oxime 3-158a into the iminoaldehyde 3-162 occurs instead. A subsequent nucleophilic cylization affords regioisomeric 2,3,5-trisubstituted pyrrole 3-161. In the case of α-aryl or α-carbmehoxy O-allyl oximes 3-165 the reaction can be driven to the 1,2,5-trisubstituted pyrroles 3-164 by addition of a base, which facilitates imine-enamine tautomerization, followed by a subsequent [3,3] rearrengment pathway (). Therefore, the regioselectivity of pyrrole formation in this transformation can be controlled by either the nature of the α-substituent or by addition of a base.
Paper: Transition Metal-Mediated Synthesis of Monocyclic Aromatic Heterocycles. Anton V. Gulevich, et al. Chem Rev. ;113(5):3084-3213. PMC3650130, Scheme 216
Pathway figure: Recently, Anderson and co-workers described cycloisomerization of O-allyl oximes into pyrroles catalyzed by the Ir(I)/Ag(I)-combined system
